A drug

## Properties
- Formula: C19H24N2
- Exact mass: 280.1939
- Mol weight: 280.4073

## Efficacy
- Antihistaminic, Sedative

## Targets
- HRH1

## Pathways of the targets
- Neuroactive ligand-receptor interaction (hsa04080)
- Inflammatory mediator regulation of TRP channels (hsa04750)

The drug described above: Histapyrrodine (INN)
KEGG drug D07400

## Classification
- Anatomical Therapeutic Chemical (ATC) classification > R RESPIRATORY SYSTEM > R06 ANTIHISTAMINES FOR SYSTEMIC USE > R06A ANTIHISTAMINES FOR SYSTEMIC USE > R06AC Substituted ethylene diamines > R06AC02 Histapyrrodine
- Target-based classification of drugs > G Protein-coupled receptors > Rhodopsin family > Histamine > HRH1

## Comment
- ATC code: R06AC02

## Cross-references
- CAS: 493-80-1
- PubChem: 51091736
- ChEMBL: CHEMBL2105039
- LigandBox: D07400
- NIKKAJI: J6.073I
